Mir155: innate immunity interactions
Curated in InnateDB. Organism: Mus musculus.

Mir155 interacts with Aicda (translational regulation; Mir155 rna, Aicda rna). fluorescence technology, B-cell lymphoma cell, PMID 18450484
Mir155 interacts with Arntl (transcriptional regulation; Mir155 rna, Arntl dna). fluorescence technology, bone marrow macrophage, PMID 25995365
Mir155 interacts with Pmaip1 (transcriptional regulation; Mir155 rna, Pmaip1 rna). enzymatic study, natural killer cell, PMID 23572582
Rheb interacts with Mir155 (transcriptional regulation; Mir155 rna, Rheb dna). fluorescence technology, macrophage, ascites, PMID 24130493
Senp3 interacts with Mir155 (physical association; Mir155 dna). chromatin immunoprecipitation assay, macrophage, bone marrow, PMID 21331046
Socs1 interacts with Mir155 (transcriptional regulation; Mir155 rna). enzymatic study, macrophage, ascites, PMID 19699171; enzymatic study, natural killer cell, PMID 23572582
Socs1 interacts with Mir155 (transcriptional regulation; Mir155 rna, Socs1 rna). enzymatic study, macrophage, ascites, PMID 19699171; enzymatic study, natural killer cell, PMID 23572582